schizandrin B
organism not stated, Comparative Toxicogenomics Database, MeSH C015499

Schizandrin B results in decreased activity of protein:
- ATR (PMID 22003191)
